Reactions and enzymes of one metabolic pathway
- mitomycin 6-O-methyltransferase (EC 2.1.1.316): S-adenosyl-L-methionine + 6-demethylmitomycin A = S-adenosyl-L-homocysteine + mitomycin A
   note: natural substrates
   ids: MetaCyc RXN-16271; BRENDA BR51219,BS451818
- mitomycin 6-O-methyltransferase (EC 2.1.1.316): S-Adenosyl-L-methionine + 7-Demethylmitomycin B <=> S-Adenosyl-L-homocysteine + Mitomycin B
   note: natural substrates
   ids: MetaCyc RXN-16272; BRENDA BR51220
- 3-amino-5-hydroxybenzoate-[acyl-carrier protein] ligase (EC 6.2.1.74): ATP + 3-amino-5-hydroxybenzoate + a holo-[acyl-carrier protein] = 3-amino-5-hydroxybenzoyl-[acyl-carrier protein] + AMP + diphosphate
   note: natural substrates, generic, protein
   ids: MetaCyc RXN-20315; BRENDA BR53323
-  (EC 2.4.1): UDP-alpha-D-glucosamine + 3-amino-5-hydroxybenzoyl-[acyl-carrier protein] = N-glucosaminyl-3-amino-5-hydroxybenzoyl-[acyl-carrier protein] + UDP + H+
   note: natural substrates, generic, protein
   ids: MetaCyc RXN-20316
- no enzyme assigned: N-glucosaminyl-3-amino-5-hydroxybenzoyl-[acyl-carrier protein] + reduced two electron carrier = 3-{[(2S,3S,4S,5R)-2-amino-3,4,5,6-tetrahydroxyhexyl]amino}-5-hydroxybenzoyl-[acp] + oxidized electron carrier
   note: natural substrates, generic, protein
   ids: MetaCyc RXN-20317
-  (EC 2.1.3): 9beta-mitosane core + carbamoyl phosphate = carbamoylated 9beta-mitosane core + phosphate
   note: natural substrates
   ids: MetaCyc RXN-20322
-  (EC 2.1.3): 9alpha-mitosane core + carbamoyl phosphate = carbamoylated 9alpha-mitosane core + phosphate
   note: natural substrates
   ids: MetaCyc RXN-20324
- no enzyme assigned: mitomycin A = mitomycin C
   note: natural substrates
   ids: MetaCyc RXN-20325
- no enzyme assigned: ATP + 3-{[(2S,3S,4S,5R)-2-amino-3,4,5,6-tetrahydroxyhexyl]amino}-5-hydroxybenzoyl-[acp] = 3-{[(2S,3S,4S,5R)-2-amino-3,4,6-trihydroxy-5-phosphohexyl]amino}-5-hydroxybenzoyl-[acp] + ADP + H+
   note: natural substrates
   ids: MetaCyc RXN-20318
- no enzyme assigned: carbamoylated 9beta-mitosane core = 6-demethylmitomycin A
   note: natural substrates
   ids: MetaCyc RXN-20320
- no enzyme assigned: carbamoylated 9alpha-mitosane core = 6-demethylmitomycin B
   note: natural substrates
   ids: MetaCyc RXN-20326
- no enzyme assigned: 3-{[(2S,3S,4S,5R)-2-amino-3,4,6-trihydroxy-5-phosphohexyl]amino}-5-hydroxybenzoyl-[acp] = (4S,6S,7R,8S)-7,10-dihydroxy-8-(hydroxymethyl)-2,5-diazatricyclo[7.4.0.04,6]trideca-1(9),10,12-triene-12-carboxy-[acp] + phosphate + H2O + H+
   note: natural substrates
   ids: MetaCyc RXN-20319
- no enzyme assigned: (4S,6S,7R,8S)-7,10-dihydroxy-8-(hydroxymethyl)-2,5-diazatricyclo[7.4.0.04,6]trideca-1(9),10,12-triene-12-carboxy-[acp] + H2O = 9beta-mitosane core + soluble [acyl-carrier protein]
   note: natural substrates, generic, protein
   ids: MetaCyc RXN-20321
- no enzyme assigned: (4S,6S,7R,8S)-7,10-dihydroxy-8-(hydroxymethyl)-2,5-diazatricyclo[7.4.0.04,6]trideca-1(9),10,12-triene-12-carboxy-[acp] + H2O = 9alpha-mitosane core + soluble [acyl-carrier protein]
   note: natural substrates, generic, protein
   ids: MetaCyc RXN-20323
Gene names in square brackets are Swiss-Prot proteins with that EC number.

Pathway: mitomycin biosynthesis (MetaCyc pathway; reactions matched in BKMS-react)